CG17896, CG17896 gene product from transcript CG17896-RB (Drosophila melanogaster)
============================================================

Lipid-related gene in the LIPID MAPS Proteome Database (LMP009123). Gene ID 30995. UniProt Q7KW39.

Synonyms: 153323_at; Dmel\CG17896; EG:171D11.1
Map Location: 1B5-1B5
Catalytic Activity: 2-methyl-3-oxopropanoate + CoA + H(2)O + NAD(+) = propanoyl-CoA + HCO(3)(-) + NADH.
Catalytic Activity: 3-oxopropanoate + CoA + NAD(P)(+) = acetyl-CoA + CO(2) + NAD(P)H.
Function: Plays a role in valine and pyrimidine metabolism. Binds fatty acyl-CoA (By similarity).
Similarity: Belongs to the aldehyde dehydrogenase family.
Subcellular Location: Mitochondrion .
Subunit: Homotetramer.
GO function: fatty-acyl-CoA binding (ISS); malonate-semialdehyde dehydrogenase (acetylating) activity (ISS); methylmalonate-semialdehyde dehydrogenase (acylating) activity (ISS)
GO process: thymine metabolic process (ISS); valine metabolic process (ISS)
GO component: mitochondrion (IEA)
Domains: Aldehyde dehydrogenase N-terminal domain; Aldehyde dehydrogenase domain; Aldehyde dehydrogenase, C-terminal; Aldehyde dehydrogenase, cysteine active site; Aldehyde/histidinol dehydrogenase; MeMal-semiAld_DH